One subsystem of iY75_1357, a genome-scale metabolic model of Escherichia coli str. K-12 substr. W3110: 9 reactions and 8 genes.

1. Aminoacetone:oxygen oxidoreductase(deaminating)(flavin-containing), EC 1.4.3.4, 1.4.3.21, 1.4.3.6
   Aminoacetone + H2O + O2 => Hydrogen peroxide + Methylglyoxal + Ammonium  (cytosol)
   Rhea 28187, 28189; KEGG R02529; MetaNetX MNXR95149

2. Aldose reductase (methylglyoxal), EC 1.1.1.-
   H+ + Methylglyoxal + NADPH => Acetol cytosol + NADP+  (cytosol)
   Genes: dkgA or dkgB or Y7U_RS09335 or Y7U_RS15570
   Rhea 27986, 27988; KEGG R02528; MetaNetX MNXR95788

3. Glyoxalase III, EC 4.2.1.130
   H2O + Methylglyoxal => H+ + D-Lactate  (cytosol)
   Rhea 27757, 27755; KEGG R09796; MetaNetX MNXR100354

4. L-Lactaldehyde:NADP+ 1-oxidoreductase, EC 1.1.1.283, 1.2.1.49
   H+ + Methylglyoxal + NADPH => L-Lactaldehyde + NADP+  (cytosol)
   Rhea 21750, 21749; KEGG R02260; MetaNetX MNXR101010

5. D-Lactaldehyde:NAD+ 1-oxidoreductase, EC 1.1.1.79, 1.1.1.78
   H+ + Methylglyoxal + NADH => D-Lactaldehyde + NAD+  (cytosol)
   Genes: gldA
   Rhea 24531, 24529; KEGG R02527; MetaNetX MNXR101008

6. Lacaldehyde reductase (R-propane-1,2-diol forming), EC 1.1.1.77
   H+ + D-Lactaldehyde + NADH <=> (R)-Propane-1,2-diol + NAD+  (cytosol)
   Rhea 23872, 23874; KEGG R03080; MetaNetX MNXR95713

7. Lactoylglutathione lyase, EC 4.4.1.5
   Reduced glutathione + Methylglyoxal => (R)-S-Lactoylglutathione  (cytosol)
   Genes: Y7U_RS08655
   Rhea 19071, 19072; KEGG R02530; MetaNetX MNXR100355

8. Hydroxyacylglutathione hydrolase, EC 3.1.2.6
   H2O + (R)-S-Lactoylglutathione => Reduced glutathione + H+ + D-Lactate  (cytosol)
   Genes: Y7U_RS01075
   Rhea 25246, 25247; KEGG R01736; MetaNetX MNXR100353

9. Methylglyoxal synthase, EC 4.2.3.3
   Dihydroxyacetone phosphate => Methylglyoxal + Phosphate  (cytosol)
   Genes: mgsA
   Rhea 17939, 17938; KEGG R01016; MetaNetX MNXR101551

Genes: dkgA, dkgB, Y7U_RS09335, Y7U_RS15570, Y7U_RS01075, gldA, Y7U_RS08655, mgsA

Subsystem: Methylglyoxal Metabolism